A KEGG ortholog group

Functional classification
- KEGG Orthology (KO) > Brite Hierarchies > Protein families: genetic information processing > Transcription factors
- Transcription factors > Prokaryotic type > Helix-turn-helix > ArsR family

The ortholog described above: ArsR family transcriptional regulator, zinc-responsive transcriptional repressor
KEGG ortholog K22298
Symbol: smtB

Genes in model organisms
- Mycobacterium tuberculosis H37Rv: smtB

Cross-references
- COG: COG0640

References
- Canneva F et al. Rv2358 and FurB: two transcriptional regulators from Mycobacterium tuberculosis which respond to zinc. J Bacteriol 187:5837-40 (2005) PMID:16077132
